Complex: Protein geranylgeranyltransferase type I complex
Organism: Saccharomyces cerevisiae S288C
Complex Portal accession: CPX-1635
Also called: GGTase-I complex; GGTaseI complex; PGGT complex; PGGTase-I complex; RAS proteins geranylgeranyltransferase complex; Type-1 protein geranylgeranyltransferase complex; Type I protein geranylgeranyltransferase complex; Type I protein geranyl-geranyltransferase complex; FNTA-PGGT1B complex; FNTA-PGGT1B heterodimer
Assembly: Heterodimer

Catalyzes the transfer of a 20-carbon lipid, the geranyl-geranyl moiety, from geranyl-geranyl pyrophosphate to a cysteine at the fourth position from the C-terminus of several proteins having the C-terminal sequence Cys-aliphatic-aliphatic-X (CaaX box). The Zn2+ is required for peptide, but not for isoprenoid, substrate binding. The hydrophobic geranyl-geranyl moiety aids membrane attachment of the target proteins which include many essential signal transduction proteins, including members of the Ras superfamily.

Properties: Consists of an alpha subunit thought to participate in a stable complex with the substrate and a beta subunit that binds the peptide substrate and a zinc ion.

Gene Ontology: CAAX-protein geranylgeranyltransferase activity (GO:0004662); CAAX-protein geranylgeranyltransferase complex (GO:0005953)

Components:
- zinc(2+) (CHEBI:29105), 1 copy
- CDC43 (Geranylgeranyl transferase type-1 subunit beta, UniProt P18898), 1 copy
- RAM2 (Protein farnesyltransferase/geranylgeranyltransferase type-1 subunit alpha, UniProt P29703), 1 copy

EC: 2.5.1.59
Rhea reactions: RHEA:21240
Evidence: biological system reconstruction evidence based on inference from background scientific knowledge used in manual assertion (ECO:0005547)
References: PMID 8756702